Overwhelmed, Mitochondrial DNA repair mechanisms leads to Accumulation, Damaged mitochondrial DNA
Key event relationship 661, AOP-Wiki
Upstream event: Overwhelmed, Mitochondrial DNA repair mechanisms
Downstream event: Accumulation, Damaged mitochondrial DNA

Part of:
- Nicotinic acetylcholine receptor activation contributes to accumulation of damaged mitochondrial DNA and leads to colony loss/failure (AOP 80)